Pathway: glycine biosynthesis
Organism: Listeria innocua serovar 6a (strain ATCC BAA-680 / CLIP 11262)

Class: Amino-acid biosynthesis

Sub-pathway: glycine from L-serine
Step 1 of 1: Serine hydroxymethyltransferase, gene glyA (lin2683), UniProt Q927V4, EC 2.1.2.1
  (6R)-5,10-methylene-5,6,7,8-tetrahydrofolate + glycine + H2O = (6S)-5,6,7,8-tetrahydrofolate + L-serine [RHEA:15481]
  Cofactors: pyridoxal 5'-phosphate
  Location: Cytoplasm
  Function: Catalyzes the reversible interconversion of serine and glycine with tetrahydrofolate (THF) serving as the one-carbon carrier. This reaction serves as the major source of one-carbon groups required for the biosynthesis of purines, thymidylate, methionine, and other important biomolecules. Also exhibits THF-independent aldolase activity toward beta-hydroxyamino acids, producing glycine and aldehydes, via a retro-aldol mechanism.
  Evidence for the pathway: by sequence model
